PSMD13: innate immunity interactions
Curated in InnateDB. Organism: Homo sapiens.

TRAF6 interacts with PSMD13 (physical association). tandem affinity purification, PMID 14743216; anti tag coimmunoprecipitation, embryonic kidney cell line, PMID 14743216; affinity chromatography technology, PMID 14743216